MNXR103358: Pyridoxamine exchange

Reaction: pyridoxamine [side 1] = pyridoxamine [side 2]
Mass and charge balanced. Transport between compartments.
Compounds:
- pyridoxamine (MNXM548; chebi:57761), C8H13N2O2, charge 1, SMILES CC1=NC=C(CO)C(C[NH3+])=C1O

The same reaction in each source database:
- BiGG EX_pydam_e (Pyridoxamine exchange): Pyridoxamine [model boundary] = Pyridoxamine [extracellular]
- BiGG PYDAMtex (Pyridoxamine transport via diffusion (extracellular)): Pyridoxamine [periplasm] = Pyridoxamine [extracellular]
- BiGG PYDAMtpp (Pyridoxamine import): Pyridoxamine [cytosol] = Pyridoxamine [periplasm]
- BiGG PYDAMtr (Pyridoxamine transport via diffusion): Pyridoxamine [cytosol] = Pyridoxamine [extracellular]
- BiGG SK_pydam_c (Sink pydam): Pyridoxamine [model boundary] = Pyridoxamine [cytosol]
- MetaCyc TRANS-RXN0-213: pyridoxamine [outside] => pyridoxamine [inside]
- Rhea 28466: pyridoxamine(in) = pyridoxamine(out)
- SABIO-RK 15017: Pyridoxamine [inside] <=> Pyridoxamine [outside]
- ModelSEED rxn29116 (TRANS-RXN0-213.cp): PM [outside] = PM [inside]
- VMH PYDAMtex: Pyridoxamine [extracellular] => Pyridoxamine [periplasm]
- VMH PYDAMtr: Pyridoxamine [extracellular] => Pyridoxamine [cytosol]
- VMH PYDAMtrpp: Pyridoxamine [periplasm] => Pyridoxamine [cytosol]
